Causal activity model. Organism: Mus musculus.

1. activity of H3f4 [mutant phenotype: PMID 39624989]
   is causally upstream of spermatogonial cell division [mutant phenotype: PMID 39624989]

Gene products: H3f4

Model: Defects in the H3t Gene Cause an Increase in Leydig Cells With Impaired Spermatogenesis in Mice.